One subsystem of Salb-GEM, a genome-scale metabolic model of Streptomyces albus J1074: 1 reaction and 2 genes.
The model file names no subsystems; reactions are grouped by the subsystem or pathway that their identifiers have in BiGG, VMH, KEGG or MetaCyc, so a group may be only a fragment of its pathway.

reaction | equation | compartment | EC | gene rule | PMID
arsenate reductase | arsenate + 2 mycothiol (reduced) → arsenite + H2O + Mycothione | cytoplasm | 1.20.4.1 | XNR_3213 or XNR_4661 | -

Genes: XNR_3213, XNR_4661

Subsystem: Inorganic Ion Transport and Metabolism